7,8-dihydroneopterin triphosphate biosynthesis in Escherichia coli O9:H4 (strain HS)

Class: Cofactor biosynthesis

Sub-pathway: 7,8-dihydroneopterin triphosphate from GTP
Step 1 of 1: GTP cyclohydrolase 1, gene folE (EcHS_A2287), UniProt A8A214, EC 3.5.4.16
  GTP + H2O = 7,8-dihydroneopterin 3'-triphosphate + formate + H(+) [RHEA:17473]
  Evidence for the pathway: by sequence model
